# Piriprost
KEGG drug group DG02899

## Members
* D05498  Piriprost (USAN/INN)
* D05499  Piriprost potassium (USAN)
